AML cell differentiation by S100A9
S100A8 and S100A9 in Hematologic Malignancies: From Development to Therapy. Farnaz Razmkhah, et al. Int J Mol Sci. 2023 Sep;24(17). PMC10488294, F3

AML cell differentiation by S100A9. A high ratio of S100A9 to S100A8, when S100A9 binds to TLR-4, results in phosphorylation and activation of p38, JNK, and ERK1/2 signaling pathways. Activation of these pathways increases differentiation of AML cells and mice survival. (TLR4: toll-like receptor 4, ERK1/2: extracellular signal-regulated protein kinases 1 and 2, JNK: c-Jun N-terminal kinase, AML: acute myeloid leukemia). Created with BioRender.com

Text mining of the figure suggests these Homo sapiens genes: TLR4, S100A9, S100A8
